# NACHT, LRR and PYD domains-containing protein 2
KEGG ortholog K19409
Symbol: NLRP2

Diseases
  Oocyte/zygote/embryo maturation arrest (H01897)

Functional classification
  KEGG Orthology (KO) > Brite Hierarchies > Protein families: signaling and cellular processes > Pattern recognition receptors
  Pattern recognition receptors > Cytoplasmic pattern recognition receptors > NOD-like receptors

Genes in model organisms
  Homo sapiens (human): NLRP2
  Mus musculus (house mouse): Nlrp2
  Rattus norvegicus (rat): Nlrp2

References
  Bruey JM et al. PAN1/NALP2/PYPAF2, an inducible inflammatory mediator that regulates NF-kappaB and caspase-1 activation in macrophages. J Biol Chem 279:51897-907 (2004) doi:10.1074/jbc.M406741200
  Bertin J and DiStefano PS. The PYRIN domain: a novel motif found in apoptosis and inflammation proteins. Cell Death Differ 7:1273-4 (2000) doi:10.1038/sj.cdd.4400774
